MNXR151980: glutamine amidotransferase subunit PdxT

Reaction: aldehydo-D-ribose 5-phosphate + D-glyceraldehyde 3-phosphate + L-glutamine = pyridoxal 5'-phosphate + H(+) + L-glutamate + phosphate + 3 H2O
Mass and charge balanced.
Compounds:
- aldehydo-D-ribose 5-phosphate (MNXM1363911; chebi:58273), C5H9O8P, charge -2, SMILES O=C[C@H](O)[C@H](O)[C@H](O)COP(=O)([O-])[O-]
- D-glyceraldehyde 3-phosphate (MNXM1372045; chebi:59776), C3H5O6P, charge -2, SMILES O=C[C@H](O)COP(=O)([O-])[O-]
- L-glutamine (MNXM37; chebi:58359), C5H10N2O3, charge 0, SMILES NC(=O)CC[C@H]([NH3+])C(=O)[O-]
- pyridoxal 5'-phosphate (MNXM161; chebi:597326), C8H8NO6P, charge -2, SMILES CC1=C(O)C(C=O)=C(COP(=O)([O-])[O-])C=N1
- H(+) (MNXM1; mnx:PROTON), H, charge 1, SMILES [H+]
- L-glutamate (MNXM741173; chebi:29985), C5H8NO4, charge -1, SMILES [NH3+][C@@H](CCC(=O)[O-])C(=O)[O-]
- phosphate (MNXM9; chebi:43474), HO4P, charge -2, SMILES [H]OP(=O)([O-])[O-]
- H2O (WATER; mnx:WATER), H2O, charge 0, SMILES [H]O[H]
EC numbers: 4.3.3.6 (pyridoxal 5'-phosphate synthase (glutamine hydrolyzing))

The same reaction in each source database:
- MetaCyc RXN-11322 (glutamine amidotransferase subunit PdxT; pyridoxal 5'-phosphate synthase subunit PdxS): aldehydo-D-ribose 5-phosphate + D-glyceraldehyde 3-phosphate + L-glutamine => pyridoxal 5'-phosphate + L-glutamate + phosphate + 3 H2O + H+
- Rhea 31507: aldehydo-D-ribose 5-phosphate + D-glyceraldehyde 3-phosphate + L-glutamine = pyridoxal 5'-phosphate + L-glutamate + phosphate + 3 H2O + H(+)
